Pathway figure: Research Progress of circRNAs in Head and Neck Cancers
Paper: Research Progress of circRNAs in Head and Neck Cancers. Panchun Li, et al. Front Oncol. 2021;11:616202. PMC8117014, F4
Possible Homo sapiens genes, matched automatically to the figure's text: ATRNL1, APAF1, PTEN, PDGFRB, BID, FOXQ1, EGF, EGFR, MIR422A, CRIM1
Possible Mus musculus genes, matched automatically to the figure's text: Atrnl1, Apaf1, Pten, Pdgfrb, Bid, Foxq1, Egf, Egfr, Crim1

Caption: Circular RNAs (circRNAs) associated with radiochemotherapy resistance in head and neck cancers (HNC). CircRNAs that are known to regulate radiochemotherapy resistance processes and their validated targets in HNC. CircRNAs regulate the radiochemotherapy resistance of HNC through phosphatase and tensin homolog (PTEN)/PI3K/Akt/mTOR, epidermal growth factor receptor (EGFR), platelet-derived growth factor receptor A (PDGFR) signaling pathway and transcription factor forkhead box Q1 (FOXQ1). Red circle, upregulated circRNAs in HNC; green circle, downregulated circRNAs in HNC; yellow arrow, positive regulation; red arrow, negative regulation.
